Nanoparticle triggered regulated necrosis
Homo sapiens pathway, WikiPathways WP2513
Classified as: nanomaterial response pathway; necrosis pathway

Programmed cell death: regulated necrosis. During regulated necrosis, different stimuli are recognized or sensed by specific receptors on the cell surface or inside cells. The activation of the necrosome stimulates different signaling pathways leading to mitochondrial hyperpolarization, lysosomal membrane permeabilization, and generation of reactive oxygen species (ROS), leading to cellular disintegration. A recent study revealed that germanium nanoparticles trigger necrostatin-1-inhibitable cell death with a reduction of the mitochondrial membrane potential.

Proteins on this pathway have targeted assays available via the CPTAC Assay Portal

Steps of the pathway (the order is not curated; it follows the arrows of the diagram):
1. TNF leads to TNFR1 (TNFRSF1A)
2. TNFR1 (TNFRSF1A) leads to (CASP8, TRADD, RIPK1, FADD, RIPK3)
3. (CASP8, TRADD, RIPK1, FADD, RIPK3) leads to Calcium
4. (CASP8, TRADD, RIPK1, FADD, RIPK3) leads to SMases
5. (CASP8, TRADD, RIPK1, FADD, RIPK3) leads to JNK (MAPK8)
6. (CASP8, TRADD, RIPK1, FADD, RIPK3) leads to ([Glutaminolysis], [Glycogenolysis], [Glycolysis])
7. Calcium leads to cPLA2 (PLA2G4A)
8. Calcium leads to Calpains
9. cPLA2 (PLA2G4A) leads to Arachidonic acid
10. Arachidonic acid leads to lipoxygenase
11. lipoxygenase leads to Iron
12. Iron leads to cPLA2 (PLA2G4A)
13. Iron leads to Iron
14. Iron leads to Lowered pH
15. Iron leads to ROS
16. ROS leads to [Necroptosis]
17. Lowered pH leads to [Necroptosis]
18. Calpains leads to Iron
19. SMases leads to Ceramide
20. Ceramide leads to ROS
21. Ceramide leads to Iron
22. JNK (MAPK8) leads to Ferritin (FTL)
23. Ferritin (FTL) leads to Labile iron pool
24. Labile iron pool leads to ROS
25. ([Glutaminolysis], [Glycogenolysis], [Glycolysis]) leads to mitochondria
26. mitochondria leads to ATP
27. mitochondria leads to ROS
28. ATP leads to [Necroptosis]
29. PAMPs leads to TLRs
30. TRIF (TICAM1) leads to (CASP8, TRADD, RIPK1, FADD, RIPK3)
31. DNA damage [nucleus] leads to PARP1
32. PARP1 leads to (CASP8, TRADD, RIPK1, FADD, RIPK3)
33. Nec-1 inhibits RIPK1
34. Ge NP inhibits mitochondria

Gene products (13): TNFRSF1A, CASP8, TRADD, TICAM1, RIPK1, FADD, TNF, PARP1, PLA2G4A, MAPK8, RIPK3, TLRs, FTL

Small molecules: Iron (HMDB0000692), ROS (CHEBI:26523), Arachidonic acid (HMDB0001043), Ge NP (CHEBI:30441), ATP (HMDB0001532), Calcium (HMDB0000464), Ceramide (CHEBI:17761), Nec-1 (PubChem-compound 2828334), Labile iron pool

Linked pathways: Necroptosis; Glutaminolysis; Glycogenolysis; Glycolysis
Diagram labels: NECROSOME; Lipid peroxidation; Mitochondria; Lysosome
Literature for components:
- Ge NP: PMID 21979174
References:
- Andón FT et al. (2012) Programmed Cell Death: Molecular Mechanisms and Implications for Safety Assessment of Nanomaterials. Acc Chem Res. PMID 22720979
- Ma YH et al. (2011) Water-soluble germanium nanoparticles cause necrotic cell death and the damage can be attenuated by blocking the transduction of necrotic signaling pathway. Toxicol Lett. PMID 21979174